Candidate Homo sapiens genes, from OCR of the figure and alias matching: TFAP2A, ERF, ESR1, ESR2, MAP4K3, CTNNBL1

Caption: Transcription factor analysis of ethylene signalling pathway and the associated TFs families. The squares indicate the expression ratio at logarithmic scale (log2) of early (R453) vs. delayed senescence line (B481–6) at anthesis (A) and post-anthesis (PA). Asterisk indicate significant differences, p-adj < 0.05
Paper: Exploring gene networks in two sunflower lines with contrasting leaf senescence phenotype using a system biology approach. Sebastián Moschen, et al. BMC Plant Biol. 2019;19:446. PMC6813990, F5
Pathway figure: Transcription factor analysis of ethylene signalling pathway and the associated TFs families
